# Rv2506 regulon

Organism: Mycobacterium tuberculosis H37Rv
Source: Abasy Atlas

Activated targets (1):
- Rv2506, TetR family transcriptional regulator: weak evidence

Repressed targets (2):
- scoA, succinyl-CoA:3-ketoacid-CoA transferase subunit A: weak evidence
- fadD35, fatty-acid--CoA ligase FadD35: weak evidence

Targets with no stated sign (6):
- umaA, mycolic acid synthase UmaA: weak evidence
- proZ, glycine betaine/carnitine/choline/L-proline ABC transporter permease ProZ: weak evidence
- ppe59, PPE family protein PPE59: weak evidence
- Rv3161c, dioxygenase: weak evidence
- Rv3728, membrane protein: weak evidence
- Rv1290A, hypothetical protein: weak evidence

Regulator gene: TetR family transcriptional regulator
